Phenylalanine, tyrosine and tryptophan biosynthesis (pathway)

ModelSEED model template for human. Each reaction is followed by the functional roles that bring it into a model.

H+ + Pretyrosine => H2O + CO2 + L-Phenylalanine (rxn00490; conditional)
  requires: Arogenate dehydratase (EC 4.2.1.91)
H2O + NAD + L-Phenylalanine <=> NADH + NH3 + H+ + Phenylpyruvate (rxn00487; conditional)
Pyruvate + L-Phenylalanine <=> L-Alanine + Phenylpyruvate (rxn00491; conditional)
  requires: phenylalanine(histidine) transaminase (EC 2.6.1.58)
2-Oxoglutarate + L-Phenylalanine <=> L-Glutamate + Phenylpyruvate (rxn00493; conditional)
  requires: Biosynthetic Aromatic amino acid aminotransferase alpha (EC 2.6.1.57) OR Aromatic amino acid aminotransferase gamma (EC 2.6.1.57) OR (Biosynthetic Aromatic amino acid aminotransferase beta (EC 2.6.1.57) AND Histidinol-phosphate aminotransferase (EC 2.6.1.9)) OR Periplasmic aromatic amino acid aminotransferase beta precursor (EC 2.6.1.57) OR Aromatic-amino-acid aminotransferase (EC 2.6.1.57) OR tyrosine transaminase (EC 2.6.1.5)
2-Oxoglutarate + Pretyrosine <=> L-Glutamate + Prephenate (rxn05036; conditional)
H+ + Prephenate => H2O + CO2 + Phenylpyruvate (rxn01000; conditional)
  requires: Prephenate dehydratase (EC 4.2.1.51) OR Cyclohexadienyl dehydratase (EC 4.2.1.51)(EC 4.2.1.91)
NAD + Pretyrosine => NADH + CO2 + L-Tyrosine (rxn00525; conditional)
  requires: Arogenate dehydrogenase (EC 1.3.1.43)
H2O + O2 + L-Tyrosine <=> NH3 + H2O2 + p-hydroxyphenylpyruvate (rxn00522; conditional)
2-Oxoglutarate + L-Tyrosine <=> L-Glutamate + p-hydroxyphenylpyruvate (rxn00527; conditional)
  requires: Aspartate aminotransferase (EC 2.6.1.1) OR Biosynthetic Aromatic amino acid aminotransferase alpha (EC 2.6.1.57) OR Aromatic amino acid aminotransferase gamma (EC 2.6.1.57) OR (Biosynthetic Aromatic amino acid aminotransferase beta (EC 2.6.1.57) AND Histidinol-phosphate aminotransferase (EC 2.6.1.9)) OR tyrosine transaminase (EC 2.6.1.5)
Pyruvate + L-Tyrosine <=> L-Alanine + p-hydroxyphenylpyruvate (rxn16114; gapfilling)
H2O + NAD + L-Tyrosine <=> NADH + NH3 + H+ + p-hydroxyphenylpyruvate (rxn16671; gapfilling)
NADP + Pretyrosine => NADPH + CO2 + L-Tyrosine (rxn00526; conditional)
  requires: Arogenate dehydrogenase (EC 1.3.1.43)
Oxaloacetate + Pretyrosine <=> L-Aspartate + Prephenate (rxn01270; conditional)
  requires: Biosynthetic Aromatic amino acid aminotransferase alpha (EC 2.6.1.57) OR Aromatic amino acid aminotransferase gamma (EC 2.6.1.57) OR Periplasmic aromatic amino acid aminotransferase beta precursor (EC 2.6.1.57) OR Biosynthetic Aromatic amino acid aminotransferase beta (EC 2.6.1.57)
NAD + Prephenate => NADH + CO2 + p-hydroxyphenylpyruvate (rxn01268; conditional)
  requires: Cyclohexadienyl dehydrogenase (EC 1.3.1.12)(EC 1.3.1.43) OR Prephenate and/or arogenate dehydrogenase (unknown specificity) (EC 1.3.1.12)(EC 1.3.1.43) OR Prephenate dehydrogenase (EC 1.3.1.12)
H2O + Phosphoenolpyruvate + D-Erythrose4-phosphate => Phosphate + DAHP (rxn01332; conditional)
  requires: 2-keto-3-deoxy-D-arabino-heptulosonate-7-phosphate synthase II (EC 2.5.1.54) AND 2-keto-3-deoxy-D-arabino-heptulosonate-7-phosphate synthase I alpha (EC 2.5.1.54) AND 2-keto-3-deoxy-D-arabino-heptulosonate-7-phosphate synthase I beta (EC 2.5.1.54)
DAHP => Phosphate + 5-Dehydroquinate (rxn02212; conditional)
  requires: 3-dehydroquinate synthase (EC 4.2.3.4) OR 3,7-dideoxy-D-threo-hepto-2, 6-diulosonate synthase (EC 4.2.3.-)
5-Dehydroquinate => H2O + 3-Dehydroshikimate (rxn02213; conditional)
  requires: 3-dehydroquinate dehydratase I (EC 4.2.1.10) OR 3-dehydroquinate dehydratase II (EC 4.2.1.10) OR 3-dehydroquinate dehydratase (EC 4.2.1.10)
NADP + Shikimate <=> NADPH + H+ + 3-Dehydroshikimate (rxn01740; conditional)
  requires: Shikimate 5-dehydrogenase I alpha (EC 1.1.1.25) OR Quinate/shikimate 5-dehydrogenase I delta (EC 1.1.1.25) OR Shikimate/quinate 5-dehydrogenase I beta (EC 1.1.1.282) OR Shikimate 5-dehydrogenase (EC 1.1.1.25) OR Shikimate 5-dehydrogenase I gamma (EC 1.1.1.25) OR shikimate dehydrogenase (EC 1.1.1.25) OR quinate/shikimate dehydrogenase (EC 1.1.1.282)
NAD + Shikimate <=> NADH + H+ + 3-Dehydroshikimate (rxn04662; conditional)
  requires: quinate/shikimate dehydrogenase (EC 1.1.1.282)
NAD + Quinate <=> NADH + H+ + 5-Dehydroquinate (rxn01363; conditional)
  requires: quinate dehydrogenase (EC 1.1.1.24) OR quinate/shikimate dehydrogenase (EC 1.1.1.282)
NADP + Quinate <=> NADPH + H+ + 5-Dehydroquinate (rxn04661; conditional)
  requires: quinate/shikimate dehydrogenase (EC 1.1.1.282)
Pyrroloquinoline-quinone + Quinate => 5-Dehydroquinate + PQQH2 (rxn01364; conditional)
  requires: Quinate/shikimate dehydrogenase [Pyrroloquinoline-quinone] (EC 1.1.99.25) OR quinate dehydrogenase (quinone) (EC 1.1.5.8)
ATP + Shikimate <=> ADP + H+ + 3-phosphoshikimate (rxn01739; conditional)
  requires: Shikimate kinase I (EC 2.7.1.71) OR Shikimate kinase II (EC 2.7.1.71) OR Shikimate kinase III (EC 2.7.1.71) OR shikimate kinase (EC 2.7.1.71)
Phosphoenolpyruvate + 3-phosphoshikimate <=> Phosphate + 5-O--1-Carboxyvinyl-3-phosphoshikimate (rxn02476; conditional)
  requires: 5-Enolpyruvylshikimate-3-phosphate synthase (EC 2.5.1.19)
5-O--1-Carboxyvinyl-3-phosphoshikimate => Phosphate + Chorismate (rxn01255; conditional)
  requires: Chorismate synthase (EC 4.2.3.5)
NH3 + Chorismate => H2O + Pyruvate + H+ + Anthranilate (rxn00726; conditional)
  requires: Anthranilate synthase, aminase component (EC 4.1.3.27) AND Anthranilate synthase, amidotransferase component (EC 4.1.3.27)
Anthranilate + PRPP => PPi + N-5-phosphoribosyl-anthranilate (rxn00791; conditional)
  requires: Anthranilate phosphoribosyltransferase (EC 2.4.2.18)
N-5-phosphoribosyl-anthranilate <=> 1-(2-carboxyphenylamino)-1-deoxyribulose 5-phosphate (rxn02508; conditional)
  requires: Phosphoribosylanthranilate isomerase (EC 5.3.1.24)
H+ + 1-(2-carboxyphenylamino)-1-deoxyribulose 5-phosphate => H2O + CO2 + Indoleglycerol phosphate (rxn02507; conditional)
  requires: Indole-3-glycerol phosphate synthase (EC 4.1.1.48)
Indoleglycerol phosphate <=> Glyceraldehyde3-phosphate + indol (rxn01682; conditional)
  requires: (Tryptophan synthase beta chain (EC 4.2.1.20) AND Tryptophan synthase alpha chain (EC 4.2.1.20)) OR indole-3-glycerol-phosphate lyase (EC 4.1.2.8)
L-Serine + indol => H2O + L-Tryptophan (rxn00474; conditional)
  requires: Tryptophan synthase beta chain (EC 4.2.1.20) AND Tryptophan synthase alpha chain (EC 4.2.1.20)
L-Serine + Indoleglycerol phosphate => H2O + L-Tryptophan + Glyceraldehyde3-phosphate (rxn01964; conditional)
  requires: Tryptophan synthase beta chain (EC 4.2.1.20) AND Tryptophan synthase alpha chain (EC 4.2.1.20)
Pyrroloquinoline-quinone + Shikimate <=> PQQH2 + 3-Dehydroshikimate (rxn01742; conditional)
  requires: quinate dehydrogenase (quinone) (EC 1.1.5.8)
2-Oxopropanal + D-fructose-1-phosphate <=> D-Glyceraldehyde + 6-deoxy-5-ketofructose 1-phosphate (rxn23417; gapfilling)
L-Aspartate4-semialdehyde + 6-deoxy-5-ketofructose 1-phosphate <=> Hydroxypyruvaldehyde phosphate + 2-Amino-3,7-dideoxy-D-threo-hept-6-ulosonic acid (rxn15748; gapfilling)
H2O + NAD + 2-Amino-3,7-dideoxy-D-threo-hept-6-ulosonic acid <=> NADH + NH3 + H+ + 5-Dehydroquinate (rxn15749; gapfilling)
H2O + O2 + L-Phenylalanine <=> NH3 + H2O2 + Phenylpyruvate (rxn00488; conditional)
L-Glutamine + Chorismate => Pyruvate + L-Glutamate + H+ + Anthranilate (rxn00727; conditional)
  requires: Anthranilate synthase, aminase component (EC 4.1.3.27) AND Anthranilate synthase, amidotransferase component (EC 4.1.3.27)
Chorismate => Prephenate (rxn01256; conditional)
  requires: Chorismate mutase III (EC 5.4.99.5) OR Chorismate mutase II (EC 5.4.99.5) OR Chorismate mutase (EC 5.4.99.5) OR Periplasmic chorismate mutase I precursor (EC 5.4.99.5)
NADP + Prephenate => NADPH + CO2 + p-hydroxyphenylpyruvate (rxn01269; conditional)
  requires: Cyclohexadienyl dehydrogenase (EC 1.3.1.12)(EC 1.3.1.43) OR Prephenate and/or arogenate dehydrogenase (unknown specificity) (EC 1.3.1.12)(EC 1.3.1.43) OR Prephenate dehydrogenase (EC 1.3.1.12)
O2 + L-Phenylalanine + Tetrahydrobiopterin => H2O + L-Tyrosine + Dihydrobiopterin (rxn01315; conditional)
  requires: Phenylalanine-4-hydroxylase (EC 1.14.16.1)